cis-1,2-Dihydroxy-1,2-dihydro-7-hydroxymethylnaphthalene (cpd09807) in ModelSEED biochemistry

formula C11H12O3, charge 0, mass 192.0; SMILES OCc1ccc2c(c1)[C@@H](O)[C@@H](O)C=C2; InChIKey DJXXYNWCWKWVDK-WDEREUQCSA-N

KEGG C14104

Formed in:
- NADH + O2 + H+ + (2-Naphthyl)methanol => NAD + cis-1,2-Dihydroxy-1,2-dihydro-7-hydroxymethylnaphthalene (rxn04739, EC 1.14.12.12)
Consumed in:
- NAD + cis-1,2-Dihydroxy-1,2-dihydro-7-hydroxymethylnaphthalene => NADH + H+ + 1,2-Dihydroxy-7-hydroxymethylnaphthalene (rxn04740, EC 1.3.1.29)